L-methionine biosynthesis via de novo pathway in Leifsonia xyli subsp. xyli (strain CTCB07)

Class: Amino-acid biosynthesis

Sub-pathway: O-acetyl-L-homoserine from L-homoserine
Step 1 of 1: Homoserine O-acetyltransferase, gene metXA (Lxx18950), UniProt Q6ADB9, EC 2.3.1.31
  L-homoserine + acetyl-CoA = O-acetyl-L-homoserine + CoA [RHEA:13701]
  Location: Cytoplasm
  Evidence for the pathway: by sequence model
